# S-methyl-L-methionine:L-selenocysteine Se-methyltransferase
KEGG reaction R10430

[Equation]
S-Methyl-L-methionine + L-Selenocysteine <=> L-Methionine + Se-Methyl-L-selenocysteine

[Compounds]
  L-Methionine (C00073, C5H11NO2S)
  S-Methyl-L-methionine (C03172, C6H14NO2S)
  L-Selenocysteine (C05688, C3H7NO2Se)
  Se-Methyl-L-selenocysteine (C05689, C4H9NO2Se)

[Substrate-product pairs]
  L-Methionine / S-Methyl-L-methionine (RC00347)
  L-Selenocysteine / Se-Methyl-L-selenocysteine (RC01241)

[Enzymes]
  selenocysteine Se-methyltransferase (EC 2.1.1.280)

[Cross-references]
  RHEA: 26344
